RHEA:43388: 1D-myo-inositol 3,4-bisphosphate + H2O = 1D-myo-inositol 3-phosphate + phosphate

Participants:
- 1D-myo-inositol 3,4-bisphosphate [1D-myo-inositol 3,4-biphosphate(4−)]: CHEBI:83241; formula C6H10O12P2, charge -4; SMILES O=P([O-])([O-])O[C@H]1[C@H](O)[C@@H](O)[C@H](O)[C@H](O)[C@@H]1OP(=O)([O-])[O-]
- H2O [water]: CHEBI:15377; formula H2O, charge 0; SMILES O
- 1D-myo-inositol 3-phosphate [1D-myo-inositol 3-phosphate(2−)]: CHEBI:58401; formula C6H11O9P, charge -2; SMILES O=P([O-])([O-])O[C@@H]1[C@@H](O)[C@H](O)[C@@H](O)[C@H](O)[C@@H]1O
- phosphate [hydrogenphosphate]: CHEBI:43474; formula HO4P, charge -2; SMILES O=P([O-])([O-])O
Reaction SMILES (left to right): O=P([O-])([O-])O[C@H]1[C@H](O)[C@@H](O)[C@H](O)[C@H](O)[C@@H]1OP(=O)([O-])[O-].[H]O[H]>>O=P([O-])([O-])O[C@@H]1[C@@H](O)[C@H](O)[C@@H](O)[C@H](O)[C@@H]1O.O=P([O-])([O-])O
Status: approved, chemically balanced.
Gene Ontology function: GO:0052828 inositol-3,4-bisphosphate 4-phosphatase activity
Cross-references: Reactome R-HSA-1855202.4

Enzymes curated in Swiss-Prot (8 proteins, 5 organisms):
- Rattus norvegicus (Rat): Inpp4a, Inositol polyphosphate-4-phosphatase type I A (Q62784; physiological direction left-to-right; experimental; PMID:7608176); Inpp4b, Type II inositol 3,4-bisphosphate 4-phosphatase (Q9QWG5; experimental; PMID:9295334)
- Homo sapiens (Human): INPP4B, Inositol polyphosphate 4-phosphatase type II (O15327; by similarity); INPP4A, Inositol polyphosphate-4-phosphatase type I A (Q96PE3; physiological direction left-to-right; by similarity)
- Macaca fascicularis (Crab-eating macaque) (Cynomolgus monkey): INPP4B, Type II inositol 3,4-bisphosphate 4-phosphatase (Q4R4D7; by similarity)
- Mus musculus (Mouse): Inpp4b, Type II inositol 3,4-bisphosphate 4-phosphatase (Q6P1Y8; by similarity); Inpp4a, Inositol polyphosphate-4-phosphatase type I A (Q9EPW0; physiological direction left-to-right; by similarity)
- Pongo abelii (Sumatran orangutan) (Pongo pygmaeus abelii): INPP4B, Type II inositol 3,4-bisphosphate 4-phosphatase (Q5RA60; by similarity)

Literature: PMID:7608176
